MNXR193612: reaction in the MetaNetX namespace

Reaction: glutaryl-CoA (MNXM1104451) + H(+) (MNXM1) + a malonyl-[acp] (MNXM731939) = a 3-oxopimeloyl-[acp] (MNXM1133883) + CO2 (MNXM13) + CoA (MNXM727276)
Mass and charge balanced.
Compounds:
- glutaryl-CoA (MNXM1104451; chebi:57378), C26H37N7O19P3S, charge -5, SMILES CC(C)(COP(=O)([O-])OP(=O)([O-])OC[C@H]1O[C@@H](N2C=NC3=C2N=CN=C3N)[C@H](O)[C@@H]1OP(=O)([O-])[O-])[C@@H](O)C(=O)NCCC(=O)NCCSC(=O)CCCC(=O)[O-]
- H(+) (MNXM1; mnx:PROTON), H, charge 1, SMILES [H+]
- a malonyl-[acp] (MNXM731939; metacycM:MALONYL-ACP), C17H26N3O11PS*2, charge -2, SMILES [*]N[C@@H](COP(=O)([O-])OCC(C)(C)[C@@H](O)C(=O)NCCC(=O)NCCSC(=O)CC(=O)[O-])C([*])=O
- a 3-oxopimeloyl-[acp] (MNXM1133883; metacycM:3-oxopimeloyl-ACPs), C21H32N3O12PS*2, charge -2, SMILES [*]N[C@@H](COP(=O)([O-])OCC(C)(C)[C@@H](O)C(=O)NCCC(=O)NCCSC(=O)CC(=O)CCCC(=O)[O-])C([*])=O
- CO2 (MNXM13; chebi:16526), CO2, charge 0, SMILES O=C=O
- CoA (MNXM727276; chebi:57287), C21H32N7O16P3S, charge -4, SMILES CC(C)(COP(=O)([O-])OP(=O)([O-])OC[C@H]1O[C@@H](N2C=NC3=C2N=CN=C3N)[C@H](O)[C@@H]1OP(=O)([O-])[O-])[C@@H](O)C(=O)NCCC(=O)NCCS

The same reaction in each source database:
- MetaCyc RXN-22027: glutaryl-CoA + a malonyl-[acp] + H+ => a 3-oxopimeloyl-[acp] + coenzyme A + CO2
